Organism: Homo sapiens
Source: UniProt keyword, keyword

Members (1813):
113, AADAC, AADACL2, AADACL3, AADACL4, ABCA4, ABCC1, ABCD1, ABCD2, ABCD3, ABCE1, ABHD1, ABHD10, ABHD11, ABHD12, ABHD12B, ABHD13, ABHD14A, ABHD16A, ABHD16B, ABHD17A, ABHD17B, ABHD17C, ABHD2, ABHD3, ABHD4, ABHD6, ABHD8, ACAA2, ACE, ACE2, ACER1, ACER2, ACER3, ACHE, ACOT1, ACOT11, ACOT12, ACOT13, ACOT2, ACOT4, ACOT6, ACOT7, ACOT7L, ACOT8, ACOT9, ACP1, ACP2, ACP3, ACP4
ACP5, ACP6, ACP7, ACR, ACTA1, ACTA2, ACTB, ACTC1, ACTG1, ACTG2, ACTMAP, ACY1, ACY3, ACYP1, ACYP2, ADA, ADA2, ADAM10, ADAM12, ADAM15, ADAM17, ADAM19, ADAM20, ADAM21, ADAM28, ADAM30, ADAM33, ADAM8, ADAM9, ADAMDEC1, ADAMTS1, ADAMTS10, ADAMTS12, ADAMTS13, ADAMTS14, ADAMTS15, ADAMTS16, ADAMTS17, ADAMTS18, ADAMTS19, ADAMTS2, ADAMTS20, ADAMTS3, ADAMTS4, ADAMTS5, ADAMTS6, ADAMTS7, ADAMTS8, ADAMTS9, ADAMTSL1
ADAR, ADARB1, ADARB2, ADAT1, ADAT2, ADGRV1, ADPRH, ADPRM, ADPRS, ADTRP, AEN, AFG1L, AFG2A, AFG2B, AFG3L2, AFMID, AGA, AGBL1, AGBL2, AGBL3, AGBL4, AGBL5, AGL, AGMAT, AGO2, AGO3, AGTPBP1, AHCY, AHCYL2, AICDA, AIG1, ALG13, ALOX12, ALOX5, ALPG, ALPI, ALPL, ALPP, AMDHD1, AMDHD2, AMPD1, AMPD2, AMPD3, AMY1A, AMY1B, AMY1C, AMY2A, AMY2B, AMZ1, AMZ2
ANG, ANKLE1, ANKZF1, ANPEP, AOAH, AOPEP, APEH, APEX1, APEX2, APLF, APOBEC1, APOBEC2, APOBEC3A, APOBEC3B, APOBEC3C, APOBEC3D, APOBEC3F, APOBEC3G, APOBEC3H, APOBEC4, APTX, AQR, ARF1, ARF6, ARG1, ARG2, ARL8B, ARMT1, ARSA, ARSB, ARSD, ARSF, ARSG, ARSH, ARSI, ARSJ, ARSK, ARSL, ASAH1, ASAH2, ASCC3, ASMTL, ASPA, ASPG, ASPRV1, ASRGL1, ASTE1, ASTL, ATAD2, ATAD3A
ATG4A, ATG4B, ATG4C, ATG4D, ATIC, ATL1, ATL2, ATL3, ATP23, ATP5F1E, ATP5F1EP2, ATRX, ATXN3, ATXN3L, BAAT, BACE1, BACE2, BAP1, BCHE, BCS1L, BLM, BLMH, BMP1, BMS1, BPGM, BPHL, BPNT1, BPNT2, BRCC3, BRIP1, BST1, BTAF1, BTD, C11orf54, C1R, C1RL, C1S, C2, CAD, CANT1, CAPN1, CAPN10, CAPN11, CAPN12, CAPN13, CAPN14, CAPN15, CAPN2, CAPN3, CAPN5
CAPN7, CAPN8, CAPN9, CARD8, CASP1, CASP10, CASP14, CASP2, CASP3, CASP4, CASP5, CASP6, CASP7, CASP8, CASP9, CCT2, CCT3, CCT4, CCT5, CCT6A, CCT7, CCT8, CD38, CDA, CDADC1, CDC14A, CDC14B, CDC14C, CDC25A, CDC25B, CDC25C, CDC42, CDKN3, CEL, CELA1, CELA2A, CELA2B, CELA3A, CELA3B, CEMIP, CEMIP2, CES1, CES2, CES3, CES4A, CES5A, CFB, CFD, CFI, CHD1
CHD1L, CHD2, CHD3, CHD4, CHD5, CHD6, CHD7, CHD8, CHD9, CHI3L2, CHIA, CHIT1, CIROP, CLCA1, CLCA2, CLCA4, CLN5, CLPB, CLPP, CLPX, CLYBL, CMA1, CMBL, CNDP1, CNDP2, CNOT6, CNOT6L, CNOT7, CNOT8, CNP, COPS5, CORIN, CPA1, CPA2, CPA3, CPA4, CPA5, CPA6, CPB1, CPB2, CPD, CPE, CPM, CPN1, CPO, CPPED1, CPQ, CPSF3, CPT1C, CPVL
CPXM1, CPZ, CRACR2A, CTBS, CTDNEP1, CTDP1, CTDSP1, CTDSP2, CTDSPL, CTDSPL2, CTRB1, CTRB2, CTRC, CTRL, CTSA, CTSB, CTSC, CTSD, CTSE, CTSF, CTSG, CTSH, CTSK, CTSL, CTSO, CTSS, CTSV, CTSW, CTSZ, CYLD, DAGLA, DAGLB, DAP3, DBR1, DCD, DCLRE1A, DCLRE1B, DCLRE1C, DCP1A, DCP1B, DCP2, DCPS, DCTD, DCTPP1, DDAH1, DDAH2, DDHD1, DDHD2, DDI1, DDI2
DDX1, DDX10, DDX11, DDX11L8, DDX12P, DDX17, DDX18, DDX19A, DDX19B, DDX20, DDX21, DDX23, DDX24, DDX25, DDX27, DDX28, DDX31, DDX39A, DDX39B, DDX3X, DDX3Y, DDX4, DDX41, DDX42, DDX43, DDX46, DDX47, DDX49, DDX5, DDX50, DDX51, DDX52, DDX53, DDX54, DDX55, DDX56, DDX59, DDX6, DDX60, DDX60L, DESI1, DESI2, DFFB, DHCR7, DHH, DHX15, DHX16, DHX29, DHX30, DHX32
DHX33, DHX34, DHX35, DHX36, DHX37, DHX38, DHX40, DHX57, DHX58, DHX8, DHX9, DICER1, DIRAS2, DIS3, DIS3L, DIS3L2, DNA2, DNAJC6, DNASE1, DNASE1L1, DNASE1L2, DNASE1L3, DNASE2, DNASE2B, DNM1, DNM1L, DNM2, DNM3, DNPEP, DNPH1, DOLPP1, DPEP1, DPEP2, DPH7, DPP3, DPP4, DPP7, DPP8, DPP9, DPYS, DRG1, DRG2, DROSHA, DTD1, DTD2, DUSP1, DUSP10, DUSP11, DUSP12, DUSP13A
DUSP13B, DUSP14, DUSP15, DUSP16, DUSP18, DUSP19, DUSP2, DUSP21, DUSP22, DUSP23, DUSP26, DUSP28, DUSP29, DUSP3, DUSP4, DUSP5, DUSP6, DUSP7, DUSP8, DUSP9, DUT, DXO, EBP, ECE1, ECE2, ECEL1, EDEM3, EEF1A1, EEF1A2, EEF1AKMT4-ECE2, EEF2, EEFSEC, EFL1, EHD2, EIF2S3, EIF2S3B, EIF3F, EIF4A1, EIF4A2, EIF4A3, EIF5B, ELAC1, ELAC2, ELANE, ENDOD1, ENDOG, ENDOU, ENDOV, ENGASE, ENOPH1
ENPEP, ENPP1, ENPP2, ENPP3, ENPP4, ENPP5, ENPP6, ENPP7, ENTPD1, ENTPD2, ENTPD3, ENTPD4, ENTPD5, ENTPD6, ENTPD7, ENTPD8, EP400, EPHX1, EPHX2, EPHX3, EPHX4, EPM2A, ERAP1, ERAP2, ERAS, ERCC2, ERCC3, ERCC4, ERCC5, ERCC6, ERCC6L, ERCC6L2, ERI1, ERI2, ERI3, ERMP1, ERN1, ERN2, ERVK-10, ERVK-11, ERVK-18, ERVK-19, ERVK-21, ERVK-24, ERVK-25, ERVK-6, ERVK-7, ERVK-8, ERVK-9, ESD
ESPL1, EXD2, EXD3, EXO1, EXO5, EXOG, EXOSC10, EYA1, EYA2, EYA3, EYA4, F10, F11, F12, F2, F7, F9, FAAH, FAAH2, FAH, FAHD1, FAM111A, FAM111B, FAN1, FANCM, FAP, FASN, FBH1, FBP1, FBP2, FEN1, FHIT, FICD, FIG4, FIGNL1, FIGNL2, FITM2, FOLH1, FOLH1B, FUCA1, FUCA2, FURIN, G3BP1, G6PC1, G6PC2, G6PC3, GAA, GALC, GALNS, GANAB
GANC, GARS1, GBA1, GBA2, GBA3, GBP1, GBP2, GBP3, GBP4, GBP5, GBP6, GBP7, GCH1, GDA, GDE1, GDPD1, GDPD2, GDPD3, GDPD4, GDPD5, GDPGP1, GEN1, GET3, GFM1, GFM2, GGH, GGT1, GGT3P, GGT5, GGT6, GGT7, GLA, GLB1, GLB1L, GLB1L2, GLB1L3, GLS, GLS2, GM2A, GNA11, GNAI1, GNAL, GNAO1, GNAQ, GNAS, GNE, GNPDA1, GNPDA2, GNS, GPCPD1
GPLD1, GPN1, GPN2, GPN3, GSPT1, GSPT2, GTPBP3, GUF1, GUSB, GZMA, GZMB, GZMH, GZMK, GZMM, H6PD, HABP2, HAGH, HAGHL, HARBI1, HBS1L, HDAC1, HDAC10, HDAC11, HDAC2, HDAC3, HDAC4, HDAC5, HDAC6, HDAC7, HDAC8, HDAC9, HDDC2, HDDC3, HELB, HELLS, HELQ, HELZ, HELZ2, HERV-K104, HERVK, HEXA, HEXB, HEXD, HFM1, HGFAC, HIBCH, HINT1, HINT2, HINT3, HLTF
HM13, HMCES, HPN, HPSE, HRAS, HSP90AA1, HSP90B1, HSPA5, HSPA8, HSPA9, HTRA1, HTRA2, HTRA3, HTRA4, HYAL1, HYAL2, HYAL3, HYAL4, IAH1, IDE, IDS, IDUA, IFIH1, IGHMBP2, IHH, IL18R1, IL18RAP, IL1R1, IL1RAP, IL1RAPL1, IL1RAPL2, IL1RL1, IL1RL2, ILKAP, IMMP1L, IMMP2L, IMPA1, IMPA2, INO80, INPP1, INPP4A, INPP4B, INPP5A, INPP5B, INPP5D, INPP5E, INPP5F, INPP5J, INPP5K, INPPL1
INTS11, IRGC, IRGM, ISG20, ISG20L2, ITPA, ITPK1, JMJD7, JOSD1, JOSD2, KDM8, KEL, KIF1A, KIF5A, KIF5C, KL, KLK1, KLK10, KLK11, KLK12, KLK13, KLK14, KLK15, KLK2, KLK3, KLK4, KLK5, KLK6, KLK7, KLK8, KLK9, KLKB1, KRAS, KY, KYNU, LACC1, LACTB, LACTB2, LAP3, LAS1L, LCAT, LCT, LDAH, LGMN, LHPP, LIPA, LIPC, LIPE, LIPF, LIPG
LIPH, LIPI, LIPJ, LIPK, LIPM, LIPN, LMLN, LNPEP, LONP1, LONP2, LPA, LPIN1, LPIN2, LPIN3, LPL, LRRK2, LSG1, LTA4H, LTF, LVRN, LYG1, LYG2, LYPLA1, LYPLA2, LYPLAL1, LYZ, LYZL1, LYZL2, LYZL6, MACROD1, MACROD2, MALT1, MAN1A1, MAN1A2, MAN1B1, MAN1C1, MAN2A1, MAN2A2, MAN2B1, MAN2B2, MAN2C1, MANBA, MANEA, MANEAL, MAPDA, MASP1, MASP2, MATCAP1, MATCAP2, MBD4
MBLAC1, MBLAC2, MBTPS1, MBTPS2, MCM2, MCM3, MCM4, MCM5, MCM6, MCM7, MCM8, MCM9, MDP1, MEIOB, MEP1A, MEP1B, MEST, METAP1, METAP1D, METAP2, MFN1, MFN2, MGAM, MGAM2, MGLL, MGME1, MINDY1, MINDY2, MINDY3, MINDY4, MINPP1, MIPEP, MMAA, MME, MMEL1, MMP1, MMP10, MMP11, MMP12, MMP13, MMP14, MMP15, MMP16, MMP17, MMP19, MMP2, MMP20, MMP21, MMP23B, MMP24
MMP25, MMP26, MMP27, MMP28, MMP3, MMP7, MMP8, MMP9, MOGS, MORC2, MOV10, MOV10L1, MPG, MPND, MPPE1, MPPED1, MPPED2, MRAS, MRE11, MRPL44, MRPL58, MST1L, MTHFD1, MTHFD2, MTHFD2L, MTM1, MTMR1, MTMR14, MTMR2, MTMR3, MTMR4, MTMR6, MTMR7, MTMR8, MTREX, MUS81, MUTYH, MYG1, MYORG, MYRF, MYSM1, N4BP1, N4BP2, NAAA, NAALAD2, NAALADL1, NAGA, NAGLU, NAGPA, NANP
NAPEPLD, NAPSA, NAV2, NCEH1, NDST1, NDST2, NDST3, NDST4, NEIL1, NEIL2, NEIL3, NEU1, NEU2, NEU3, NEU4, NGLY1, NIT1, NIT2, NLN, NLRP1, NLRP3, NME5, NME7, NME8, NOB1, NOCT, NOTUM, NPEPL1, NPEPPS, NPEPPSL1, NRAS, NRDC, NSF, NT5C, NT5C1A, NT5C1B, NT5C2, NT5C3A, NT5C3B, NT5DC1, NT5DC2, NT5DC3, NT5DC4, NT5E, NT5M, NTAN1, NTAQ1, NTHL1, NTPCR, NUDT1
NUDT10, NUDT11, NUDT12, NUDT13, NUDT14, NUDT15, NUDT16, NUDT17, NUDT18, NUDT19, NUDT2, NUDT22, NUDT3, NUDT4, NUDT4B, NUDT5, NUDT6, NUDT7, NUDT8, NUDT9, NUGGC, NUP98, O00370, OARD1, OCRL, OGA, OGG1, OLA1, OLAH, OMA1, OPA1, OPLAH, OTUB1, OTUB2, OTUD1, OTUD3, OTUD4, OTUD5, OTUD6A, OTUD6B, OTUD7A, OTUD7B, OTULIN, OVCA2, OVCH1, OVCH2, PAAT, PADI1, PADI2, PADI3
PADI4, PAFAH1B2, PAFAH1B3, PAFAH2, PAN2, PANK4, PAPPA, PAPPA2, PARG, PARK7, PARL, PARN, PCSK1, PCSK2, PCSK4, PCSK5, PCSK6, PCSK7, PCSK9, PDE10A, PDE11A, PDE12, PDE1A, PDE1B, PDE1C, PDE2A, PDE3A, PDE3B, PDE4A, PDE4B, PDE4C, PDE4D, PDE5A, PDE6A, PDE6B, PDE6C, PDE6G, PDE6H, PDE7A, PDE7B, PDE8A, PDE8B, PDE9A, PDF, PDP1, PDP2, PDXP, PEPD, PEX1, PEX6
PFKFB1, PFKFB2, PFKFB3, PFKFB4, PGA3, PGA4, PGA5, PGAM1, PGAM2, PGAM4, PGAM5, PGAP1, PGAP3, PGAP6, PGBD5, PGC, PGGHG, PGLS, PGLYRP2, PGP, PGPEP1, PGPEP1L, PHEX, PHLPP1, PHLPP2, PHOSPHO1, PHOSPHO2, PHPT1, PIDD1, PIF1, PIGL, PIP4P1, PIP4P2, PITRM1, PIWIL1, PIWIL2, PLA1A, PLA2G10, PLA2G12A, PLA2G15, PLA2G1B, PLA2G2A, PLA2G2D, PLA2G2E, PLA2G2F, PLA2G3, PLA2G4A, PLA2G4B, PLA2G4C, PLA2G4D
PLA2G4E, PLA2G4F, PLA2G5, PLA2G6, PLA2G7, PLAAT1, PLAAT2, PLAAT3, PLAAT4, PLAAT5, PLAT, PLAU, PLB1, PLBD1, PLBD2, PLCB1, PLCB2, PLCB3, PLCB4, PLCD1, PLCD3, PLCD4, PLCE1, PLCG1, PLCG2, PLCH1, PLCH2, PLCXD2, PLCXD3, PLCZ1, PLD1, PLD2, PLD3, PLD4, PLD6, PLG, PLPP1, PLPP2, PLPP3, PLPP4, PLPP5, PLPP6, PLSCR1, PM20D1, PM20D2, PMPCB, PMS2, PNKD, PNKP, PNLDC1
PNLIP, PNLIPRP2, PNLIPRP3, PNPLA2, PNPLA3, PNPLA4, PNPLA5, PNPLA6, PNPLA7, PNPLA8, PNPT1, POLD1, POLE, POLG, POLQ, POLR2A, POLR2B, PON1, PON2, PON3, PPA1, PPA2, PPEF1, PPEF2, PPM1A, PPM1B, PPM1D, PPM1E, PPM1F, PPM1G, PPM1H, PPM1J, PPM1K, PPM1L, PPM1M, PPM1N, PPME1, PPP1CA, PPP1CB, PPP1CC, PPP1R8, PPP2CA, PPP2CB, PPP3CA, PPP3CB, PPP3CC, PPP4C, PPP5C, PPP6C, PPT1
PPT2, PPTC7, PRCP, PRDX6, PREP, PREPL, PROC, PRORP, PRSS1, PRSS12, PRSS16, PRSS2, PRSS21, PRSS22, PRSS23, PRSS27, PRSS29P, PRSS3, PRSS33, PRSS36, PRSS38, PRSS3P2, PRSS41, PRSS42P, PRSS45P, PRSS46P, PRSS47P, PRSS48, PRSS50, PRSS53, PRSS55, PRSS56, PRSS57, PRSS58, PRSS8, PRTN3, PRUNE1, PSEN1, PSEN2, PSMB10, PSMB11, PSMB5, PSMB6, PSMB7, PSMB8, PSMB9, PSMD14, PSPH, PTEN, PTER
PTP4A1, PTP4A2, PTP4A3, PTPDC1, PTPMT1, PTPN1, PTPN11, PTPN12, PTPN13, PTPN14, PTPN18, PTPN2, PTPN20, PTPN21, PTPN22, PTPN23, PTPN3, PTPN4, PTPN5, PTPN6, PTPN7, PTPN9, PTPRA, PTPRB, PTPRC, PTPRD, PTPRE, PTPRF, PTPRG, PTPRH, PTPRJ, PTPRK, PTPRM, PTPRN2, PTPRO, PTPRQ, PTPRR, PTPRS, PTPRT, PTPRU, PTPRZ1, PTRH1, PTRH2, PTRHD1, PUDP, PXDNL, PXYLP1, QNG1, RAB10, RAB11A
RAB11B, RAB12, RAB13, RAB14, RAB15, RAB17, RAB18, RAB19, RAB1A, RAB1B, RAB1C, RAB20, RAB21, RAB23, RAB24, RAB25, RAB26, RAB27A, RAB27B, RAB28, RAB2A, RAB2B, RAB30, RAB31, RAB32, RAB33A, RAB33B, RAB34, RAB35, RAB36, RAB37, RAB38, RAB39A, RAB39B, RAB3A, RAB3B, RAB3C, RAB3D, RAB40A, RAB40AL, RAB40B, RAB40C, RAB41, RAB42, RAB4A, RAB4B, RAB5A, RAB5B, RAB5C, RAB6A
RAB6B, RAB6C, RAB6D, RAB7A, RAB8A, RAB8B, RAB9A, RAB9B, RAC1, RAC2, RAC3, RAD50, RAD54B, RAD54L, RAD54L2, RAD9A, RAG1, RALA, RALB, RAN, RAP1A, RAP1B, RAP1BL, RAP2A, RAP2B, RAP2C, RASL10A, RASL10B, RASL11A, RASL11B, RASL12, RBBP8, RBBP9, RCE1, RECQL, RECQL4, RECQL5, RELN, REN, RERG, RERGL, REXO1, REXO1L1P, REXO2, REXO4, REXO5, RGN, RHBDD1, RHBDL1, RHBDL2
RHBDL3, RHEB, RHEBL1, RHOA, RHOBTB3, RHOT1, RHOT2, RIDA, RIGI, RIOK1, RIT1, RIT2, RNASE1, RNASE2, RNASE3, RNASE4, RNASE6, RNASE7, RNASE8, RNASEH1, RNASEH2A, RNASEK, RNASEL, RNASET2, RNF213, RNGTT, RNPEP, RNPEPL1, RPAP2, RPE65, RRAGA, RRAGB, RRAGC, RRAGD, RRAS, RRAS2, RTEL1, RUVBL1, RUVBL2, SACM1L, SAMHD1, SAR1A, SAR1B, SARM1, SCPEP1, SEC11A, SEC11B, SEC11C, SENP1, SENP2
SENP3, SENP5, SENP6, SENP7, SENP8, SERHL, SERHL2, SETMAR, SETX, SGPP1, SGPP2, SGSH, SHH, SHOC1, SHPRH, SI, SIAE, SIRT7, SKIC2, SLFN11, SLFN12, SLFN13, SLFN14, SLX1B, SMARCA1, SMARCA2, SMARCA4, SMARCA5, SMARCAD1, SMARCAL1, SMCHD1, SMG6, SMPD1, SMPD2, SMPD3, SMPD4, SMPDL3A, SMPDL3B, SMUG1, SND1, SNRNP200, SPACA5B, SPAG1, SPAM1, SPG7, SPPL2A, SPPL2B, SPPL2C, SPPL3, SPRTN
SRCAP, SRP54, SSH1, SSH2, SSH3, SSU72, SSU72L1, SSU72L2, SSU72L3, SSU72L4, SSU72L5, SSU72L6, ST14, STAMBP, STAMBPL1, STS, SULF1, SULF2, SUPV3L1, SYNJ1, SYNJ2, TASP1, TATDN1, TATDN2, TATDN3, TCP1, TDG, TDP1, TDP2, TDRD12, TDRD9, TGM2, THEM4, THEM5, THOP1, THSD4, THTPA, TIGAR, TLL1, TLL2, TMEM86A, TMEM86B, TMPPE, TMPRSS11A, TMPRSS11B, TMPRSS11D, TMPRSS11E, TMPRSS11F, TMPRSS12, TMPRSS13
TMPRSS15, TMPRSS2, TMPRSS3, TMPRSS4, TMPRSS5, TMPRSS6, TMPRSS7, TMPRSS9, TNFAIP3, TNFAIP6, TNS1, TNS2, TNS3, TOR1A, TOR1B, TP53RK, TPP1, TPP2, TPPP, TPSAB1, TPSB2, TPSD1, TPSG1, TPTE, TPTE2, TRABD2A, TRABD2B, TREH, TREX1, TREX2, TRHDE, TRIR, TSN, TTF2, TUBA1A, TUBA1B, TUBA1C, TUBA3C, TUBA3D, TUBA3E, TUBA4A, TUBA4B, TUBA8, TUBAL3, TUFM, TWNK, TYSND1, UBASH3B, UBLCP1, UCHL1
UCHL3, UCHL5, UFSP1, UFSP2, UNG, UPB1, UPF1, USB1, USP1, USP10, USP11, USP12, USP13, USP14, USP15, USP16, USP17L1, USP17L10, USP17L11, USP17L12, USP17L13, USP17L15, USP17L17, USP17L18, USP17L19, USP17L2, USP17L20, USP17L21, USP17L22, USP17L24, USP17L3, USP17L5, USP17L6P, USP18, USP19, USP2, USP20, USP21, USP22, USP24, USP25, USP26, USP27X, USP28, USP29, USP3, USP30, USP31, USP32, USP33
USP34, USP35, USP36, USP37, USP38, USP39, USP4, USP40, USP42, USP43, USP44, USP45, USP46, USP47, USP48, USP49, USP5, USP50, USP51, USP53, USP54, USP6, USP7, USP8, USP9X, USP9Y, USPL1, VASH1, VASH2, VCP, VCPIP1, VNN1, VNN2, VPS4A, VPS4B, WRN, WRNIP1, XPNPEP1, XPNPEP2, XPNPEP3, XRCC5, XRCC6, XRN1, XRN2, YBEY, YDJC, YME1L1, YOD1, YTHDC2, ZC3H12A
ZC3H12B, ZC3H12C, ZC3H12D, ZGRF1, ZMPSTE24, ZNG1A, ZNG1B, ZNG1C, ZNG1E, ZNG1F, ZRANB1, ZRANB3, ZUP1

Category: Hydrolase